Grape Seed Extract
Mus musculus, Comparative Toxicogenomics Database, MeSH D056604

Grape Seed Extract results in increased expression of protein:
- Vegfa (PMID 12374620)

Interactions in context:
- Grape Seed Extract inhibits the reaction [Bleomycin results in decreased expression of CDH1 mRNA] (PMID 28300665)
- Grape Seed Extract inhibits the reaction [Bleomycin results in decreased expression of CDH1 protein] (PMID 28300665)
- Grape Seed Extract inhibits the reaction [Bleomycin results in increased expression of COL1A1 mRNA] (PMID 28300665)
- Grape Seed Extract inhibits the reaction [Bleomycin results in increased expression of COL1A1 protein] (PMID 28300665)
- Grape Seed Extract inhibits the reaction [Bleomycin results in increased expression of FN1 mRNA] (PMID 28300665)
- Grape Seed Extract inhibits the reaction [Bleomycin results in increased expression of FN1 protein] (PMID 28300665)
- Grape Seed Extract inhibits the reaction [Bleomycin results in increased expression of IL1B mRNA] (PMID 28300665)
- Grape Seed Extract inhibits the reaction [Bleomycin results in increased expression of IL6 mRNA] (PMID 28300665)
- Grape Seed Extract inhibits the reaction [Bleomycin results in increased expression of MMP9 protein] (PMID 28300665)
- Grape Seed Extract inhibits the reaction [Bleomycin results in increased expression of TGFB1 protein] (PMID 28300665)
- Grape Seed Extract inhibits the reaction [Bleomycin results in increased expression of TIMP1 protein] (PMID 28300665)

Effects on cell and tissue processes:
- Grape Seed Extract inhibits the reaction [Bleomycin results in increased lactate dehydrogenase activity], in Lung (PMID 28300665)
- Grape Seed Extract inhibits the reaction [Bleomycin results in increased leukocyte migration involved in inflammatory response], in Lung (PMID 28300665)
- Grape Seed Extract inhibits the reaction [Bleomycin results in increased leukocyte migration involved in inflammatory response], in Lung, Neutrophils (PMID 28300665)
- Grape Seed Extract inhibits the reaction [Bleomycin results in increased leukocyte migration involved in inflammatory response], in Lung, Macrophages (PMID 28300665)
